MNXR200468: thioredoxin:protein disulfide reductase

Reaction: a CcmG protein with an internal disulfide bridge + a reduced thioredoxin = a CcmG protein with reduced cysteine residues + an oxidized thioredoxin
Mass and charge balanced.
Compounds:
- a CcmG protein with an internal disulfide bridge (MNXM1134612; metacycM:Oxidized-CcmG-Proteins), C10H12N4O4S2*4, charge 0, SMILES [*]NC1CSSCC(C([*])=O)NC(=O)C([*])NC(=O)C([*])NC1=O
- a reduced thioredoxin (MNXM741335; metacycM:Red-Thioredoxin), C10H14N4O4S2*4, charge 0, SMILES [*]NC(CS)C(=O)NC([*])C(=O)NC([*])C(=O)NC(CS)C([*])=O
- a CcmG protein with reduced cysteine residues (MNXM1134750; metacycM:Reduced-CcmG-Proteins), C10H14N4O4S2*4, charge 0, SMILES [*]NC(CS)C(=O)NC([*])C(=O)NC([*])C(=O)NC(CS)C([*])=O
- an oxidized thioredoxin (MNXM729078; metacycM:Ox-Thioredoxin), C10H12N4O4S2*4, charge 0, SMILES [*]NC1CSSCC(C([*])=O)NC(=O)C([*])NC(=O)C([*])NC1=O
EC numbers: 1.8.4.16 (thioredoxin:protein disulfide reductase)

The same reaction in each source database:
- MetaCyc RXN-24007: a CcmG protein with reduced cysteine residues + an oxidized thioredoxin <= a CcmG protein with an internal disulfide bridge + a reduced thioredoxin
